EC 1.1.1.355: 2'-dehydrokanamycin reductase (BRENDA)
Reaction: kanamycin A + NADP+ = 2'-dehydrokanamycin A + NADPH + H+
Class: Oxidoreductases > Acting on the CH-OH group of donors > With NAD+ or NADP+ as acceptor
Synonyms: kanK
BRENDA pathways: kanamycin biosynthesis
MetaCyc pathways: kanamycin biosynthesis

Sucipto, H.; Kudo, F.; Eguchi, T. The last step of kanamycin biosynthesis: unique deamination reaction catalyzed by the alpha-ketoglutarate-dependent nonheme iron dioxygenase KanJ and the NADPH-dependent reductase KanK (2012), Angew. Chem. Int. Ed. Engl., 51, 3428-3431.
Organisms: Streptomyces kanamyceticus
Protein: kanK (Q2MFU6)
Natural substrates and products: 2'-dehydrokanamycin A + NADPH + H+ -> kanamycin A + NADP+ (the enzyme is involved in the conversion of kanamycin B to kanamycin A. Kanamycin is a clinically important aminoglycoside antibiotic)
Substrates and products: 2'-dehydrokanamycin A + NADPH + H+ -> kanamycin A + NADP+ (i.e. (1S,2R,3R,4S,6R)-4,6-diamino-3-(6-amino-6-deoxy-a-D-glucopyranosyloxy)-2-hydroxycyclohexyl 3-amino-3-deoxy-alpha-D-glucopyranoside; product: i.e. (1S,2R,3R,4S,6R)-4,6-diamino-3-[(6-amino-6-deoxy-a-D-arabino-hexopyranosyl-2-ulose)oxy]-2-hydroxycyclohexyl 3-amino-3-deoxy-alpha-D-glucopyranoside)
Cofactors: NADPH
Cloning: expression in Escherichia coli
Names used: kanK